MNXR145549: methylisocitrate lyase

Reaction: pyruvate + succinate = 2-methylcitrate
Mass and charge balanced.
Compounds:
- pyruvate (MNXM23; chebi:15361), C3H3O3, charge -1, SMILES CC(=O)C(=O)[O-]
- succinate (MNXM25; chebi:30031), C4H4O4, charge -2, SMILES O=C([O-])CCC(=O)[O-]
- 2-methylcitrate (MNXM741276; chebi:15598), C7H7O7, charge -3, SMILES CC(C(=O)[O-])C(O)(CC(=O)[O-])C(=O)[O-]
EC numbers: 4.1.3.30 (methylisocitrate lyase)

The same reaction in each source database:
- BiGG MCITLm: Pyruvate + Succinate = 2-Methylcitrate
